Pathway figure: Maternal Inflammation Exaggerates Offspring Susceptibility to Cerebral Ischemia–Reperfusion Injury via the COX-2/PGD2/DP2 Pathway Activation
Paper: Maternal Inflammation Exaggerates Offspring Susceptibility to Cerebral Ischemia–Reperfusion Injury via the COX-2/PGD2/DP2 Pathway Activation. Yuke Li, et al. Oxid Med Cell Longev. 2022;2022:1571705. PMC9013311, F8
Candidate Homo sapiens genes, from OCR of the figure and alias matching: IRF6, PTGS2, MTCO2P12, PTGDS, HPGDS

Caption: Schematic presentation of the susceptibility to cerebral I/R injury in offspring increased by maternal inflammation. Maternal inflammation exacerbates the inflammatory response, oxidative stress, and neuronal apoptosis via the activation of the COX-2/PGD2/DP2pathway, which in turn increases offspring susceptibility to cerebral I/R injury.
